RHEA:15489: nucleoside oxidase (H2O2-forming)

Enzyme classification: EC 1.1.3.39, nucleoside oxidase (H2O2-forming)
Equation: adenosine + 2 O2 + H2O = 9-riburonosyladenine + 2 H2O2 + H(+)
Left side:
- adenosine: CHEBI:16335; formula C10H13N5O4, charge 0; SMILES Nc1ncnc2c1ncn2[C@@H]1O[C@H](CO)[C@@H](O)[C@H]1O
- H2O [water]: CHEBI:15377; formula H2O, charge 0; SMILES O
- 2 x O2 [dioxygen]: CHEBI:15379; formula O2, charge 0; SMILES O=O
Right side:
- 9-riburonosyladenine [adenin-9-yl riburonosate(1−)]: CHEBI:57605; formula C10H10N5O5, charge -1; SMILES Nc1ncnc2c1ncn2[C@@H]1O[C@H](C(=O)[O-])[C@@H](O)[C@H]1O
- H(+) [hydron]: CHEBI:15378; formula H, charge 1; SMILES [H+]
- 2 x H2O2 [hydrogen peroxide]: CHEBI:16240; formula H2O2, charge 0; SMILES OO
Reaction SMILES (left to right): NC1=C2N=CN([C@@H]3O[C@H](CO)[C@@H](O)[C@H]3O)C2=NC=N1.O=O.O=O.[H]O[H]>>NC1=NC=NC2=C1N=CN2[C@@H]1O[C@H](C(=O)[O-])[C@@H](O)[C@H]1O.[H]OO[H].[H]OO[H].[H+]
Status: approved, chemically balanced.
Gene Ontology function: GO:0033716 nucleoside oxidase (hydrogen peroxide-forming) activity
Cross-references: MetaCyc 1.1.3.39-RXN; KEGG R05695
Comment: Multi-step reaction: RHEA:18185 and RHEA:22540

Literature: PMID:16535726
